Text mining of the figure suggests these Homo sapiens genes: CTNNB1, APC, RHO

Caption: Schematic diagram of the Wnt signaling pathway transduction a. Classic Wnt signaling pathway; b. Non-classical Wnt signaling pathwayWnt 信号通路传导示意图 a. 经典 Wnt 信号通路；b. 非经典 Wnt 信号通路
Paper: Wnt信号通路对软骨和软骨下骨双靶向调控及其在骨关节炎进展中的作用. , et al. Zhongguo Xiu Fu Chong Jian Wai Ke Za Zhi. 2020 Jun;34(6):797-803. PMC8171523, F1
Pathway figure: Wnt信号通路对软骨和软骨下骨双靶向调控及其在骨关节炎进展中的作用
